# Fibronectin (gene FN1, UniProt P07589, BMDBP01377)

Organism: Bos taurus
Type: enzyme
General function: Involved in heparin binding
Specific function: Fibronectins bind cell surfaces and various compounds including collagen, fibrin, heparin, DNA, and actin. Fibronectins are involved in cell adhesion, cell motility, opsonization, wound healing, and maintenance of cell shape. Involved in osteoblast compaction through the fibronectin fibrillogenesis cell-mediated matrix assembly process, essential for osteoblast mineralization. Participates in the regulation of type I collagen deposition by osteoblasts (By similarity).; FUNCTION: Anastellin binds fibronectin and induces fibril formation. This fibronectin polymer, named superfibronectin, exhibits enhanced adhesive properties. Both anastellin and superfibronectin inhibit tumor growth, angiogenesis and metastasis. Anastellin activates p38 MAPK and inhibits lysophospholipid signaling (By similarity).

## Associated metabolites
Heparin